The Coronavirus Orf4b Membrane Protein (ORF4b) Family (TC 9.B.379)

Transporter Classification Database family. Class 9: Incompletely Characterized Transport Systems; subclass 9.B: Putative transport proteins.

The Coronavirus Orf4b Membrane Protein (ORF4b) Family

The proteins of this family are of about 290 aas with 1 N-terminal TMS and possibly as many as 3 TMSs with low hydrophobicity.